ZFP64 protein (gene ZFP64, UniProt A5PKJ0, BMDBP01776)

Organism: Bos taurus
Type: enzyme
General function: Involved in nucleic acid binding

Associated metabolites
trans-Aconitic acid; Zinc